Ugcg, UDP-glucose ceramide glucosyltransferase (Rattus norvegicus)

Lipid-related gene in the LIPID MAPS Proteome Database (LMP012790). Gene ID 83626. UniProt Q9R0E0.

Alternate names: ceramide glucosyltransferase; GCS; GLCT-1; glucosylceramide synthase; UDP-glucose:ceramide glycosyltransferase; UDP-glucose:N-acylsphingosine D-glucosyltransferase;
Map Location: 5q24
EC Number: 2.4.1.80
Summary: catalyzes the transfer of glucose from UDP-glucose (UDP-Glc) to ceramide to form glucosylceramide [RGD, Feb 2006]
Catalytic Activity: UDP-glucose + N-acylsphingosine = UDP + D- glucosyl-N-acylsphingosine
Function: Catalyzes the first glycosylation step in glycosphingolipid biosynthesis, the transfer of glucose to ceramide. Able to use UDP-galactose to synthesize galactosylceramide with 10% of efficiency with which it utilizes UDP-glucose. May also serve as a "flippase"
Pathway: Lipid metabolism; sphingolipid metabolism.
Similarity: Belongs to the glycosyltransferase 2 family
Subcellular Location: Golgi apparatus membrane ; Multi-pass membrane protein .
KEGG pathways: Lactosylceramide biosynthesis; Metabolic pathways; Sphingolipid metabolism
Reactome pathways: Glycosphingolipid metabolism; Metabolism; Metabolism of lipids and lipoproteins; Sphingolipid metabolism
GO function: ceramide glucosyltransferase activity (IDA)
GO process: sphingolipid metabolic process (IEA)
GO component: Golgi apparatus (IEA); integral component of membrane (IEA)
Domains: Ceramide glucosyltransferase; Nucleotide-diphospho-sugar transferases